EC 1.14.14.12: 3-hydroxy-9,10-secoandrosta-1,3,5(10)-triene-9,17-dione monooxygenase

Reaction catalysed:
- 3-hydroxy-9,10-secoandrosta-1,3,5(10)-triene-9,17-dione + FMNH2 + O2 = 3,4-dihydroxy-9,10-secoandrosta-1,3,5(10)-triene-9,17-dione + FMN + H2O + H(+)
Comments:
- This bacterial enzyme participates in the degradation of several steroids, including cholesterol and testosterone.
- It can use either FADH or FMNH2 as flavin cofactor.
- The enzyme forms a two-component system with a reductase (HsaB) that utilizes NADH to reduce the flavin, which is then transferred to the oxygenase subunit.
Class: Oxidoreductases (EC 1.-.-.-) > Acting on paired donors, with incorporation or reduction of molecular oxygen. The oxygen incorporated need not be derived from O2 (EC 1.14.-.-) > With reduced flavin or flavoprotein as one donor, and incorporation of one atom of oxygen (EC 1.14.14.-)
Rhea reactions: 3-hydroxy-9,10-secoandrosta-1,3,5(10)-triene-9,17-dione + FMNH2 + O2 = 3,4-dihydroxy-9,10-secoandrosta-1,3,5(10)-triene-9,17-dione + FMN + H2O + H(+) (RHEA:31731)
Pathways recorded on its proteins:
- Lipid metabolism; steroid biosynthesis (3)

Swiss-Prot proteins (3 in 3 organisms):
- Mycobacterium tuberculosis (strain ATCC 25618 / H37Rv): hsaA (P9WJA1)
- Mycobacterium tuberculosis (strain CDC 1551 / Oshkosh): hsaA (P9WJA0)
- Rhodococcus jostii (strain RHA1): hsaA (Q0S811)
